Organism: Homo sapiens
Category: Metabolic

## Summary
Metabolites of Carboxin are predicted with biotransformer.

## Proteins
Cytochrome P450 3A4 (CYP3A4, P08684)

## Compounds and other labels in the diagram
Carboxin; Liver

## References
PMID 35536252

Pathway: Carboxin Predicted Metabolism Pathway new (PW175990)